Phosphatidylethanolamine biosynthesis in Chromohalobacter israelensis (strain ATCC BAA-138 / DSM 3043 / CIP 106854 / NCIMB 13768 / 1H11) (Chromohalobacter salexigens)

Class: Phospholipid metabolism

Sub-pathway: phosphatidylethanolamine from CDP-diacylglycerol
Step 2 of 2: Phosphatidylserine decarboxylase proenzyme, gene psd (Csal_2529), UniProt Q1QUI2, EC 4.1.1.65
  a 1,2-diacyl-sn-glycero-3-phospho-L-serine + H(+) = a 1,2-diacyl-sn-glycero-3-phosphoethanolamine + CO2 [RHEA:20828]
  Cofactors: pyruvate
  Location: Cell membrane; Peripheral membrane protein
  Function: Catalyzes the formation of phosphatidylethanolamine (PtdEtn) from phosphatidylserine (PtdSer).
  Evidence for the pathway: by sequence model
